Text mining of the figure suggests these Homo sapiens genes: GLA, GPI, GALT, STS, PTS

Caption: Changes of enzymic activities related to agar biosynthesis pathway in Gracilariopsis lemaneiformis during the 24 h period. In the column diagram, the different lowercase represents significant differences with experimental time. * indicates significant difference between different treatments (p < 0.05). Abbreviations: CK, control treatment; IT, PGM inhibitor treatment. CC, Calvin cycle; GPI, glucose-6-phosphate isomerase; PGM, phosphoglucomutase; UGPase, UDP-glucose pyrophosphorylase; GALT, galactose-1-phosphate uridylyltransferase; SS, floridean starch synthase; GLA, α-galactosidase; TPS, trehalose-6-phosphate synthase; PMI, mannose-6-phosphate isomerase; PMM, phosphomannomutase; GMP, GDP-mannose pyrophosphorylase; GME, GDP-mannose-3′,5′-epimerase; GT, galactosyltransferases; STs/MTs/PTs, sulfotransferase, methyltransferase and pyruvyltransferase; SULF/SH, sulfatase and sulfate hydrolase.
Paper: Identification, Characteristics and Function of Phosphoglucomutase (PGM) in the Agar Biosynthesis and Carbon Flux in the Agarophyte Gracilariopsis lemaneiformis (Rhodophyta). Qionglin Chen, et al. Mar Drugs. 2022 Jul;20(7):442. PMC9319447, F4
Pathway figure: Identification, Characteristics and Function of Phosphoglucomutase (PGM) in the Agar Biosynthesis and Carbon Flux in the Agarophyte Gracilariopsis lemaneiformis (Rhodophyta)
